wls (ZFIN:ZDB-GENE-040426-2161)
GO-CAM causal activity model. Organism: Danio rerio.

Annotated activities:
- wls acts causally upstream of or within endochondral ossification [mutant phenotype: PMID 27908786]
- wls acts causally upstream of or within chondrocyte activation [mutant phenotype: PMID 27287801]
- wls acts causally upstream of or within habenula development [mutant phenotype: PMID 26116173]
- wls acts causally upstream of or within cartilage morphogenesis [mutant phenotype: PMID 27908786]
- wls acts causally upstream of or within semicircular canal development [mutant phenotype: PMID 20652957]
- wls acts causally upstream of or within intramembranous ossification [mutant phenotype: PMID 27908786]
- wls acts causally upstream of or within ossification [mutant phenotype: PMID 27908786]
- wls acts causally upstream of or within embryonic viscerocranium morphogenesis [mutant phenotype: PMID 25934698]
- wls acts causally upstream of or within chondrocyte proliferation [mutant phenotype: PMID 27908786]
- wls acts causally upstream of or within midbrain-hindbrain boundary development [mutant phenotype: PMID 20652957]